dentinol
Homo sapiens, Comparative Toxicogenomics Database, MeSH C050718

Dentinol results in increased expression of mRNA:
- PTGS2 (PMID 15576159)

Interactions in context:
- Acetylcysteine inhibits the reaction [dentinol results in increased expression of PTGS2 mRNA] (PMID 15576159)
